# Hepatitis C
KEGG reference pathway map05160
Class: Human Diseases > Infectious disease: viral

Hepatitis C virus (HCV) is a major cause of chronic liver disease. The HCV employ several strategies to perturb host cell immunity. After invasion, HCV RNA genome functions directly as an mRNA in the cytoplasm of the host cell and forms membrane-associated replication complexes along with non-structural proteins. Viral RNA can trigger the RIG-I pathway and interferon production during this process. Translated HCV protein products regulate immune response to inhibit the action of interferon. HCV core and NS5A proteins appear to be the most important molecules with regulatory functions that modulate transcription, cellular proliferation, and apoptosis.

Interactions and regulation:
Hepatitis C virus envelope glycoprotein E2 binds SCARB1, the complex of CD81 + CLDN and OCLN.
NS5A inhibits OAS.
2-5A activates OAS and RNASEL.
RIGI activates MAVS.
MAVS indirectly activates IKBKA/IKBKB/IKBKG.
MAVS binds TRAF3.
TRAF3 indirectly activates the complex of TBK1 + IKBKE.
The complex of TBK1 + IKBKE activates IRF3/IRF7 by phosphorylation.
IRF3/IRF7 induces expression of IFNA/IFNB, IFNG, TNF and CXCL10.
IKBKA/IKBKB/IKBKG phosphorylates NFKBIA.
NS3/NS4A inhibits MAVS and TRIF.
TRIF activates TRAF3 and the complex of TRAF6 + RIPK1.
NS3 inhibits IRF3/IRF7.
NFKB1/RELA dissociates from NFKBIA.
NFKB1/RELA induces expression of TNF and CXCL10.
Hepatitis C virus envelope glycoprotein E2 inhibits EIF2AK1 group (EIF2AK1, EIF2AK2, EIF2AK3, EIF2AK4).
EIF2AK1 group activates IFIT1 and EIF2S1.
EIF2AK1 group activates IKBKA/IKBKB/IKBKG by phosphorylation.
IFIT1 inhibits EIF3E.
NS5A inhibits EIF2AK1 group.
TLR3 activates TRIF.
IFNA/IFNB activates the complex of IFNAR1 + IFNAR2.
The complex of IFNAR1 + IFNAR2 binds JAK1/TYK2.
JAK1/TYK2 activates STAT1/STAT2 by phosphorylation.
STAT1/STAT2 binds IRF9.
IRF9 induces expression of OAS, EIF2AK1 group, IFIT1, IRF7, MX and RSAD2.
Core activates STAT3.
Core indirectly activates EIF2AK1 group.
SOCS3 inhibits STAT1/STAT2.
Core inhibits STAT1/STAT2.
Core activates MAP2K1/MAP2K2.
Core inhibits YWHAB_Q_Z/YWHAE/YWHAG_H.
YWHAB_Q_Z/YWHAE/YWHAG_H inhibits BRAF/RAF1/ARAF.
BRAF/RAF1/ARAF activates MAP2K1/MAP2K2.
MAP2K1/MAP2K2 activates ERK by phosphorylation.
EGF activates EGFR.
EGFR binds GRB2.
GRB2 binds SOS.
SOS activates HRAS/KRAS/NRAS.
HRAS/KRAS/NRAS activates BRAF/RAF1/ARAF.
NS5A activates PIK3R1_2_3/PIK3CA_B_D.
NS5A inhibits GRB2, TP53, TRADD and TRAF2.
PIK3R1_2_3/PIK3CA_B_D activates Phosphatidylinositol-3,4,5-trisphosphate.
Phosphatidylinositol-3,4,5-trisphosphate activates AKT by phosphorylation.
AKT inhibits GSK3B, BAD and CDKN1A by phosphorylation.
GSK3B inhibits CTNNB1.
TRADD activates TRAF2 and FADD.
TRAF2 indirectly activates IKBKA/IKBKB/IKBKG.
IKBKA/IKBKB/IKBKG activates NFKBIA.
FADD activates CASP8.
CASP8 activates BID and CASP3.
BID activates BAX and BAK.
BAK activates CYC.
CYC activates CASP9.
CASP9 activates CASP3.
BAX activates CYC.
TP53 induces expression of CDKN1A.
CDKN1A inhibits CDK2/CDK4/CDK6.
CDK2/CDK4/CDK6 activates RB1.
RB1 dissociates from transcription factor E2F1/transcription factor E2F2/transcription factor E2F3.
PPP2R1/PPP2R2/PPP2C indirectly inhibits STAT1/STAT2.
PIAS1 inhibits STAT1/STAT2.
Core inhibits CDKN1A.
TNF activates TNFRSF1A.
TNFRSF1A binds TRADD.
Core indirectly activates NFKB1/RELA.
Core indirectly inhibits TP53.
NS3 inhibits TP53.
Core activates the complex of RXRA + NR1C1.
Core binds PSME3.
PSME3 activates the complex of RXRA + NR1H3.
The complex of RXRA + NR1H3 induces expression of CCND1, CDK4 and MYC.
The complex of RXRA + NR1C1 induces expression of CCND1, CDK4 and MYC.
TNFSF6 activates TNFRSF6.
TNFRSF6 activates FADD.
Core indirectly activates TNFRSF6 and CFLAR.
CFLAR inhibits CASP8.
NS3 activates CASP8.
APAF1 binds CASP9.

Orthologs on the map:
phosphatidylinositol-4,5-bisphosphate 3-kinase catalytic subunit alpha/beta/delta (PIK3CA_B_D, K00922) [EC 2.7.1.153]: human PIK3CA, PIK3CB, PIK3CD, PIK3CG
ribonuclease L (RNASEL, K01165): human RNASEL
apoptotic protease-activating factor (APAF1, K02084): human APAF1
cyclin-dependent kinase 4 (CDK4, K02089) [EC 2.7.11.22]: human CDK4
cyclin-dependent kinase 6 (CDK6, K02091) [EC 2.7.11.22]: human CDK6
catenin beta 1 (CTNNB1, K02105): human CTNNB1
Bcl-2-antagonist of cell death (BAD, K02158): human BAD
apoptosis regulator BAX (BAX, K02159): human BAX
caspase 3 (CASP3, K02187) [EC 3.4.22.56]: human CASP3
cyclin-dependent kinase 2 (CDK2, K02206) [EC 2.7.11.22]: human CDK2
FAS-associated death domain protein (FADD, K02373): human FADD
nuclear factor NF-kappa-B p105 subunit (NFKB1, K02580): human NFKB1
phosphoinositide-3-kinase regulatory subunit alpha/beta/delta (PIK3R1_2_3, K02649): human P3R3URF-PIK3R3, PIK3R5, PIK3R1, PIK3R2, PIK3R3
GTPase HRas (HRAS, K02833): human HRAS
receptor-interacting serine/threonine-protein kinase 1 (RIPK1, RIP1, K02861) [EC 2.7.11.1]: human RIPK1
glycogen synthase kinase 3 beta (GSK3B, K03083) [EC 2.7.11.26]: human GSK3B
son of sevenless (SOS, K03099): human SOS1, SOS2; budding yeast CDC25
tumor necrosis factor superfamily, member 2 (TNF, TNFA, K03156): human TNF
tumor necrosis factor receptor superfamily member 1A (TNFRSF1A, TNFR1, K03158): human TNFRSF1A
tumor necrosis factor receptor type 1-associated DEATH domain protein (TRADD, K03171): human TRADD
TNF receptor-associated factor 2 (TRAF2, K03173) [EC 2.3.2.27]: human TRAF2
TNF receptor-associated factor 3 (TRAF3, K03174): human TRAF3
TNF receptor-associated factor 6 (TRAF6, K03175) [EC 2.3.2.27]: human TRAF6
translation initiation factor 2 subunit 1 (EIF2S1, K03237): human EIF2S1; budding yeast SUI2
translation initiation factor 3 subunit E (EIF3E, INT6, K03250): human EIF3E
serine/threonine-protein phosphatase 2A regulatory subunit A (PPP2R1, K03456): human PPP2R1A, PPP2R1B; budding yeast TPD3
serine/threonine-protein phosphatase 2A regulatory subunit B (PPP2R2, K04354): human PPP2R2A, PPP2R2B, PPP2R2C, PPP2R2D; budding yeast CDC55
epidermal growth factor (EGF, K04357): human EGF
epidermal growth factor receptor (EGFR, ERBB1, K04361) [EC 2.7.10.1]: human EGFR
growth factor receptor-bound protein 2 (GRB2, K04364): human GRB2
B-Raf proto-oncogene serine/threonine-protein kinase (BRAF, K04365) [EC 2.7.11.1]: human BRAF
RAF proto-oncogene serine/threonine-protein kinase (RAF1, K04366) [EC 2.7.11.1]: human RAF1
mitogen-activated protein kinase kinase 1 (MAP2K1, MEK1, K04368) [EC 2.7.12.2]: human MAP2K1
mitogen-activated protein kinase kinase 2 (MAP2K2, MEK2, K04369) [EC 2.7.12.2]: human MAP2K2
mitogen-activated protein kinase 1/3 (ERK, MAPK1_3, K04371) [EC 2.7.11.24]: human MAPK1, MAPK3; budding yeast FUS3, KSS1
Myc proto-oncogene protein (MYC, K04377): human MYC
serine/threonine-protein phosphatase 2A catalytic subunit (PPP2C, K04382) [EC 3.1.3.16]: human PPP2CA, PPP2CB; budding yeast PPH21, PPH22
tumor necrosis factor ligand superfamily member 6 (TNFSF6, FASL, K04389): human FASLG
tumor necrosis factor receptor superfamily member 6 (TNFRSF6, FAS, K04390): human FAS
caspase 8 (CASP8, K04398) [EC 3.4.22.61]: human CASP8
caspase 9 (CASP9, K04399) [EC 3.4.22.62]: human CASP9
tumor protein p53 (TP53, P53, K04451): human TP53
RAC serine/threonine-protein kinase (AKT, K04456) [EC 2.7.11.1]: human AKT3, AKT1, AKT2
inhibitor of nuclear factor kappa-B kinase subunit alpha (IKBKA, IKKA, K04467) [EC 2.7.11.10]: human CHUK
G1/S-specific cyclin-D1 (CCND1, K04503): human CCND1
interferon gamma (IFNG, K04687): human IFNG
signal transducer and activator of transcription 3 (STAT3, K04692): human STAT3
interferon regulatory factor 9 (IRF9, ISGF3G, K04693): human IRF9
suppressor of cytokine signaling 3 (SOCS3, CIS3, K04696): human SOCS3
E3 SUMO-protein ligase PIAS1 (PIAS1, K04706) [EC 2.3.2.-]: human PIAS1; budding yeast SIZ1
CASP8 and FADD-like apoptosis regulator (CFLAR, FLIP, K04724): human CFLAR
BH3 interacting domain death agonist (BID, K04726): human BID
NF-kappa-B inhibitor alpha (NFKBIA, K04734): human NFKBIA
transcription factor p65 (RELA, K04735): human RELA
interferon receptor 1 (IFNAR1, K05130): human IFNAR1
interferon receptor 2 (IFNAR2, K05131): human IFNAR2
toll-like receptor 3 (TLR3, CD283, K05401): human TLR3
TANK-binding kinase 1 (TBK1, K05410) [EC 2.7.11.10]: human TBK1
interferon regulatory factor 3 (IRF3, K05411): human IRF3
interferon alpha (IFNA, K05414): human IFNA1, IFNA2, IFNA4, IFNA5, IFNA6, IFNA7, IFNA8, IFNA10, IFNA13, IFNA14, IFNA16, IFNA17, IFNA21
interferon beta (IFNB, K05415): human IFNB1
toll-like receptor adapter molecule 1 (TRIF, K05842): human TICAM1
claudin (CLDN, K06087): human CLDN24, CLDN34, CLDN16, CLDN4, CLDN3, CLDN7, CLDN23, CLDN19, CLDN14, CLDN15, CLDN17, CLDN20, CLDN11, CLDN18, CLDN22, CLDN25, CLDN5, CLDN12, CLDN10, CLDN8, CLDN6, CLDN2, CLDN1, CLDN9
occludin (OCLN, K06088): human OCLN
CD81 antigen (CD81, TAPA1, K06508): human CD81
retinoblastoma-associated protein (RB1, K06618): human RB1
transcription factor E2F3 (K06620): human E2F1, E2F3
cyclin-dependent kinase inhibitor 1A (CDKN1A, P21, K06625): human CDKN1A
14-3-3 protein epsilon (YWHAE, K06630): human YWHAE; budding yeast BMH2, BMH1
proteasome activator subunit 3 (PA28 gamma) (PSME3, K06698): human PSME3
inhibitor of nuclear factor kappa-B kinase subunit beta (IKBKB, IKKB, K07209) [EC 2.7.11.10]: human IKBKB
inhibitor of nuclear factor kappa-B kinase subunit gamma (IKBKG, IKKG, K07210): human IKBKG
inhibitor of nuclear factor kappa-B kinase subunit epsilon (IKBKE, IKKE, K07211) [EC 2.7.11.10]: human IKBKE
peroxisome proliferator-activated receptor alpha (NR1C1, PPARA, K07294): human PPARA
GTPase KRas (KRAS, KRAS2, K07827): human KRAS; budding yeast RAS2, RAS1
GTPase NRas (NRAS, K07828): human NRAS
retinoid X receptor alpha (RXRA, NR2B1, K08524): human RXRA
liver X receptor alpha (NR1H3, LXRA, K08536): human NR1H3
cytochrome c (CYC, K08738): human CYCS; budding yeast CYC7, CYC1
A-Raf proto-oncogene serine/threonine-protein kinase (ARAF, ARAF1, K08845) [EC 2.7.11.1]: human ARAF
transcription factor E2F2 (K09389): human E2F2
interferon regulatory factor 7 (IRF7, K09447): human IRF7
Janus kinase 1 (JAK1, K11217) [EC 2.7.10.2]: human JAK1
non-receptor tyrosine-protein kinase TYK2 (TYK2, K11219) [EC 2.7.10.2]: human TYK2
signal transducer and activator of transcription 1 (STAT1, K11220): human STAT1
signal transducer and activator of transcription 2 (STAT2, K11221): human STAT2
low-density lipoprotein receptor (LDLR, K12473): human LDLR
ATP-dependent RNA helicase DDX58 (RIGI, DDX58, K12646) [EC 5.6.2.6]: human RIGI
mitochondrial antiviral-signaling protein (MAVS, IPS1, K12648): human MAVS
C-X-C motif chemokine 10 (CXCL10, IP10, K12671): human CXCL10
scavenger receptor class B, member 1 (SCARB1, K13885): human SCARB1
Bcl-2 homologous antagonist/killer (BAK, BAK1, K14021): human BAK1
2'-5'-oligoadenylate synthetase (OAS, K14216) [EC 2.7.7.84]: human OAS1, OAS2, OAS3
interferon-induced protein with tetratricopeptide repeats 1 (IFIT1, K14217): human IFIT1, IFIT1B
interferon-induced GTP-binding protein Mx (MX, K14754): human MX1, MX2
radical S-adenosyl methionine domain-containing protein 2 (RSAD2, K15045): human RSAD2
eukaryotic translation initiation factor 2-alpha kinase 2 (EIF2AK2, K16195) [EC 2.7.11.1]: human EIF2AK2
14-3-3 protein beta/theta/zeta (YWHAB_Q_Z, K16197): human YWHAQ, YWHAB, YWHAZ
14-3-3 protein gamma/eta (YWHAG_H, K16198): human YWHAG, YWHAH
transcription factor E2F1 (K17454): human E2F1
Hepatitis C virus core protein (Core, K22271)
Hepatitis C virus envelope glycoprotein E2 (K22272)
Hepatitis C virus serine protease / helicase NS3 (NS3, K22273) [EC 3.4.21.98, 3.6.1.15, 5.6.2.6]
Hepatitis C virus non-structural protein 4A (NS4A, K22274)
Hepatitis C virus non-structural protein 5A (NS5A, K22275)
Hepatitis C virus RNA-dependent RNA polymerase (NS5B, K22472) [EC 2.7.7.48]
Hepatitis C virus non-structural protein 2 (NS2, K22497) [EC 3.4.22.-]
Hepatitis C virus non-structural protein 4B (NS4B, K22498)
Hepatitis C virus envelope glycoprotein E1 (K24861)

Compounds:
Phosphatidylinositol-3,4,5-trisphosphate (C05981)
2-5A (C20935)

Network elements (human):
HCV core to TNF-NFKB signaling pathway (N00269)
HCV Core to IFN signaling pathway (N00270)
HCV NS3/4A to RIG-I-like receptor signaling pathway (N00271)
HCV NS5A to PI3K signaling pathway (N00272)
HCV NS5A to oligoadenylate synthetase (OAS)/RNase L pathway (N00273)
HCV NS5A to RAS-ERK signaling pathway (N00274)
HCV NS3/4A to TLR3-IRF3 signaling pathway (N00516)
HCV NS3/4A to TLR3-IRF3 signaling pathway (N00517)
HCV Core to ERK signaling pathway (N00518)
HCV Core to ERK signaling pathway (N00519)
HCV NS5A to p21-cell cycle G1/S (N00520)
HCV Core to p21-cell cycle G1/S (N00521)
HCV NS3 to p21-cell cycle G1/S (N00522)
HCV Core to p21-cell cycle G1/S (N00523)
HCV NS5A to extrinsic apoptotic pathway (N00524)
HCV NS5A to TNF-NFKB signaling pathway (N00525)
HCV NS3 to crosstalk between extrinsic and intrinsic apoptotic pathways (N00526)
HCV Core to crosstalk between extrinsic and intrinsic apoptotic pathways (N00527)
HCV core to extrinsic apoptotic pathway (N00528)
HCV core to RXRA/PPARA-mediated transcription (N00529)
HCV core to RXRA/LXRA-mediated transcription (N00530)

Diseases:
Hepatitis C (H00413)

Related pathways:
PPAR signaling pathway (map03320)
MAPK signaling pathway (map04010)
Endocytosis (map04144)
Apoptosis (map04210)
Cell adhesion molecule (CAM) interaction (map04514)
Toll-like receptor signaling pathway (map04620)
RIG-I-like receptor signaling pathway (map04622)
JAK-STAT signaling pathway (map04630)
TNF signaling pathway (map04668)

References:
Hassan M et al. Hepatitis C virus-host interactions: Etiopathogenesis and therapeutic strategies. World J Exp Med 2:7-25 (2012) doi:10.5493/wjem.v2.i2.7
Yamauchi Y and Helenius A. Virus entry at a glance. J Cell Sci 126:1289-95 (2013) doi:10.1242/jcs.119685
Feneant L et al. CD81 and hepatitis C virus (HCV) infection. Viruses 6:535-72 (2014) doi:10.3390/v6020535
Dubuisson J et al. Early steps of the hepatitis C virus life cycle. Cell Microbiol 10:821-7 (2008) doi:10.1111/j.1462-5822.2007.01107.x
Liang TJ and Ghany MG. Current and future therapies for hepatitis C virus infection. N Engl J Med 368:1907-17 (2013) doi:10.1056/NEJMra1213651
Scheel TK and Rice CM. Understanding the hepatitis C virus life cycle paves the way for highly effective therapies. Nat Med 19:837-49 (2013) doi:10.1038/nm.3248
Holmes JA and Thompson AJ. Interferon-free combination therapies for the treatment of hepatitis C: current insights. Hepat Med 7:51-70 (2015) doi:10.2147/HMER.S55864
Taguchi T et al. Hepatitis C virus NS5A protein interacts with 2',5'-oligoadenylate synthetase and inhibits antiviral activity of IFN in an IFN sensitivity-determining region-independent manner. J Gen Virol 85:959-69 (2004) doi:10.1099/vir.0.19513-0
Horner SM and Gale M Jr. Intracellular innate immune cascades and interferon defenses that control hepatitis C virus. J Interferon Cytokine Res 29:489-98 (2009) doi:10.1089/jir.2009.0063
Lemon SM. Induction and evasion of innate antiviral responses by hepatitis C virus. J Biol Chem 285:22741-7 (2010) doi:10.1074/jbc.R109.099556
Horner SM and Gale M Jr. Regulation of hepatic innate immunity by hepatitis C virus. Nat Med 19:879-88 (2013) doi:10.1038/nm.3253
Ortega-Prieto AM and Dorner M. Immune Evasion Strategies during Chronic Hepatitis B and C Virus Infection. Vaccines (Basel) 5:24 (2017) doi:10.3390/vaccines5030024
Yang DR and Zhu HZ. Hepatitis C virus and antiviral innate immunity: who wins at tug-of-war? World J Gastroenterol 21:3786-800 (2015) doi:10.3748/wjg.v21.i13.3786
Gale M Jr and Foy EM. Evasion of intracellular host defence by hepatitis C virus. Nature 436:939-45 (2005) doi:10.1038/nature04078
Bode JG et al. Subversion of innate host antiviral strategies by the hepatitis C virus. Arch Biochem Biophys 462:254-65 (2007) doi:10.1016/j.abb.2007.03.033
Panteva M et al. Hepatitis viruses and the MAPK pathway: is this a survival strategy? Virus Res 92:131-40 (2003) doi:10.1016/S0168-1702(02)00356-8
Pang R et al. Molecular pathways in hepatocellular carcinoma. Cancer Lett 240:157-69 (2006) doi:10.1016/j.canlet.2005.08.031
Macdonald A and Harris M. Hepatitis C virus NS5A: tales of a promiscuous protein. J Gen Virol 85:2485-502 (2004) doi:10.1099/vir.0.80204-0
He Y et al. HCV NS5A: A Multifunctional Regulator of Cellular Pathways and Virus Replication Hepatitis C Viruses: Genomes and Molecular Biology (2006)
Lan KH et al. HCV NS5A interacts with p53 and inhibits p53-mediated apoptosis. Oncogene 21:4801-11 (2002) doi:10.1038/sj.onc.1205589
Majumder M et al. Hepatitis C virus NS5A protein impairs TNF-mediated hepatic apoptosis, but not by an anti-FAS antibody, in transgenic mice. Virology 294:94-105 (2002) doi:10.1006/viro.2001.1309
Hassan M et al. Activation of RB/E2F signaling pathway is required for the modulation of hepatitis C virus core protein-induced cell growth in liver and non-liver cells. Cell Signal 16:1375-85 (2004) doi:10.1016/j.cellsig.2004.04.005
Kwun HJ et al. p53-dependent transcriptional repression of p21(waf1) by hepatitis C virus NS3. J Gen Virol 82:2235-41 (2001) doi:10.1099/0022-1317-82-9-2235
Yamanaka T et al. Innate form of HCV core protein plays an important role in the localization and the function of HCV core protein. Biochem Biophys Res Commun 294:521-7 (2002) doi:10.1016/S0006-291X(02)00507-7
Lim EJ et al. Enhanced apoptosis in post-liver transplant hepatitis C: effects of virus and immunosuppressants. World J Gastroenterol 18:2172-9 (2012) doi:10.3748/wjg.v18.i18.2172
Fischer R et al. Hepatitis C virus infection and apoptosis. World J Gastroenterol 13:4865-72 (2007) doi:10.3748/wjg.v13.i36.4865
Saito K et al. Hepatitis C virus core protein inhibits tumor necrosis factor alpha-mediated apoptosis by a protective effect involving cellular FLICE inhibitory protein. J Virol 80:4372-9 (2006) doi:10.1128/JVI.80.9.4372-4379.2006
Koike K. Steatosis, liver injury, and hepatocarcinogenesis in hepatitis C viral infection. J Gastroenterol 44 Suppl 19:82-8 (2009) doi:10.1007/s00535-008-2276-4
Tanaka N et al. Hepatitis C virus core protein induces spontaneous and persistent activation of peroxisome proliferator-activated receptor alpha in transgenic mice: implications for HCV-associated hepatocarcinogenesis. Int J Cancer 122:124-31 (2008) doi:10.1002/ijc.23056
Tan A et al. Viral hepatocarcinogenesis: from infection to cancer. Liver Int 28:175-88 (2008) doi:10.1111/j.1478-3231.2007.01652.x
PubMed ids linked to this entry: 11514734, 11886269, 12056797, 12101418, 12686421, 15039538, 15302943, 15381253, 16107833, 16239065, 16611896, 17467654, 17764115, 17828818, 18081727, 18251977, 19148799, 19708811, 20457596, 21250384, 22611309, 23641066, 23675659, 23836234, 23836238, 24509809, 24520529, 25852264, 26586968, 28862649
